Letrozole (part 2 of 2)
Rattus norvegicus, Comparative Toxicogenomics Database, MeSH D000077289

- [Letrozole affects cholesterol metabolic process] which results in increased abundance of Cholesterol, LDL, in Serum (PMID 33491863)
- Spironolactone inhibits the reaction [[Letrozole affects cholesterol metabolic process] which results in increased abundance of Cholesterol], in Plasma (PMID 33359182)
- [Letrozole affects ovulation cycle process] which results in increased diestrus, in Vagina (PMID 39032681)
- indole-3-carbinol inhibits the reaction [Letrozole results in increased estrogen biosynthetic process], in Plasma (PMID 28619389)
- indole-3-carbinol promotes the reaction [Linagliptin inhibits the reaction [Letrozole results in increased estrogen biosynthetic process]], in Plasma (PMID 28619389)
- Letrozole results in increased estrogen biosynthetic process, in Plasma (PMID 28619389)
- Linagliptin inhibits the reaction [Letrozole results in increased estrogen biosynthetic process], in Plasma (PMID 28619389)
- Linagliptin promotes the reaction [indole-3-carbinol inhibits the reaction [Letrozole results in increased estrogen biosynthetic process]], in Plasma (PMID 28619389)
- Letrozole affects estrogen metabolic process, in Serum (PMID 33491863, 39032681)
- [Letrozole affects estrogen metabolic process] which results in decreased abundance of Estradiol, in Serum (PMID 33491863)
- [Letrozole affects estrogen metabolic process] which results in increased abundance of Estrogens, in Serum (PMID 39032681)
- LHB protein inhibits the reaction [[Letrozole affects estrogen metabolic process] which results in decreased abundance of Estradiol], in Serum (PMID 33491863)
- Saccharin promotes the reaction [[Letrozole affects estrogen metabolic process] which results in increased abundance of Estrogens], in Serum (PMID 39032681)
- Letrozole results in decreased estrous cycle, in Genitalia, Female (PMID 32298659)
- Metformin inhibits the reaction [Letrozole results in decreased estrous cycle], in Genitalia, Female (PMID 32298659)
- N(1)-methylnicotinamide inhibits the reaction [Letrozole results in decreased estrous cycle], in Genitalia, Female (PMID 32298659)
- Niacinamide inhibits the reaction [Letrozole results in decreased estrous cycle], in Genitalia, Female (PMID 32298659)
- Letrozole affects fatty acid metabolic process, in Plasma (PMID 33359182)
- [Letrozole affects fatty acid metabolic process] which results in increased abundance of Fatty Acids, Nonesterified, in Plasma (PMID 33359182)
- Spironolactone inhibits the reaction [[Letrozole affects fatty acid metabolic process] which results in increased abundance of Fatty Acids, Nonesterified], in Plasma (PMID 33359182)
- Letrozole results in decreased glucose homeostasis, in Serum (PMID 32298659)
- [Letrozole results in decreased glucose homeostasis] which results in increased abundance of Blood Glucose, in Serum (PMID 32298659)
- Metformin inhibits the reaction [Letrozole results in decreased glucose homeostasis], in Serum (PMID 32298659)
- Metformin inhibits the reaction [[Letrozole results in decreased glucose homeostasis] which results in increased abundance of Blood Glucose], in Serum (PMID 32298659)
- Niacinamide inhibits the reaction [Letrozole results in decreased glucose homeostasis], in Serum (PMID 32298659)
- Niacinamide inhibits the reaction [[Letrozole results in decreased glucose homeostasis] which results in increased abundance of Blood Glucose], in Serum (PMID 32298659)
- Letrozole affects glutathione metabolic process, in Plasma (PMID 33359182)
- Letrozole affects glutathione metabolic process, in Blood, Plasma, Liver (PMID 37328115)
- [Letrozole affects glutathione metabolic process] which results in decreased abundance of Glutathione, in Plasma (PMID 33359182)
- Spironolactone inhibits the reaction [Letrozole affects glutathione metabolic process], in Blood, Plasma, Liver (PMID 37328115)
- Spironolactone inhibits the reaction [[Letrozole affects glutathione metabolic process] which results in decreased abundance of Glutathione], in Plasma (PMID 33359182)
- ADM protein inhibits the reaction [Letrozole results in decreased glutathione peroxidase activity], in Ovary (PMID 33491863)
- Letrozole results in decreased glutathione peroxidase activity, in Plasma (PMID 33359182)
- Letrozole results in decreased glutathione peroxidase activity, in Ovary (PMID 33491863)
- Spironolactone inhibits the reaction [Letrozole results in decreased glutathione peroxidase activity], in Plasma (PMID 33359182)
- Letrozole affects granulosa cell development, in Granulosa Cells (PMID 33359182)
- Spironolactone inhibits the reaction [Letrozole affects granulosa cell development], in Granulosa Cells (PMID 33359182)
- ADM protein inhibits the reaction [[Letrozole affects lipid catabolic process] which results in increased abundance of Malondialdehyde], in Ovary (PMID 33491863)
- indole-3-carbinol inhibits the reaction [Letrozole results in increased lipid catabolic process] (PMID 28619389)
- indole-3-carbinol promotes the reaction [Linagliptin inhibits the reaction [Letrozole results in increased lipid catabolic process]] (PMID 28619389)
- Letrozole affects lipid catabolic process, in Plasma (PMID 33359182)
- Letrozole affects lipid catabolic process, in Ovary (PMID 33491863)
- [Letrozole affects lipid catabolic process] which results in increased abundance of Malondialdehyde, in Plasma (PMID 33359182)
- [Letrozole affects lipid catabolic process] which results in increased abundance of Malondialdehyde, in Ovary (PMID 33491863)
- Letrozole results in increased lipid catabolic process (PMID 28619389)
- Linagliptin inhibits the reaction [Letrozole results in increased lipid catabolic process] (PMID 28619389)
- Linagliptin promotes the reaction [indole-3-carbinol inhibits the reaction [Letrozole results in increased lipid catabolic process]] (PMID 28619389)
- Spironolactone inhibits the reaction [[Letrozole affects lipid catabolic process] which results in increased abundance of Malondialdehyde], in Plasma (PMID 33359182)
- Letrozole inhibits the reaction [Testosterone inhibits the reaction [Streptozocin results in decreased long-term memory]], in Brain (PMID 24902786)
- Letrozole results in decreased memory, in Brain (PMID 24902786)
- Letrozole results in increased negative regulation of nitric oxide biosynthetic process, in Plasma (PMID 31295448)
- Spironolactone inhibits the reaction [Letrozole results in increased negative regulation of nitric oxide biosynthetic process], in Plasma (PMID 31295448)
- Letrozole results in increased negative regulation of ovarian follicle development, in Ovarian Follicle (PMID 31295448)
- Spironolactone inhibits the reaction [Letrozole results in increased negative regulation of ovarian follicle development], in Ovarian Follicle (PMID 31295448)
- Letrozole results in increased negative regulation of progesterone secretion, in Serum (PMID 32298659)
- Metformin inhibits the reaction [Letrozole results in increased negative regulation of progesterone secretion], in Serum (PMID 32298659)
- Niacinamide inhibits the reaction [Letrozole results in increased negative regulation of progesterone secretion], in Serum (PMID 32298659)
- Letrozole results in increased negative regulation of protein serine/threonine kinase activity, in Adipose Tissue (PMID 32298659)
- Letrozole results in increased negative regulation of protein serine/threonine kinase activity, in Ovary (PMID 32298659)
- Metformin inhibits the reaction [Letrozole results in increased negative regulation of protein serine/threonine kinase activity], in Adipose Tissue (PMID 32298659)
- Metformin inhibits the reaction [Letrozole results in increased negative regulation of protein serine/threonine kinase activity], in Ovary (PMID 32298659)
- N(1)-methylnicotinamide inhibits the reaction [Letrozole results in increased negative regulation of protein serine/threonine kinase activity], in Adipose Tissue (PMID 32298659)
- N(1)-methylnicotinamide inhibits the reaction [Letrozole results in increased negative regulation of protein serine/threonine kinase activity], in Ovary (PMID 32298659)
- Niacinamide inhibits the reaction [Letrozole results in increased negative regulation of protein serine/threonine kinase activity], in Adipose Tissue (PMID 32298659)
- Letrozole affects ovarian follicle development, in Ovarian Follicle (PMID 33359182)
- Spironolactone inhibits the reaction [Letrozole affects ovarian follicle development], in Ovarian Follicle (PMID 33359182)
- Letrozole affects ovulation cycle process, in Vagina (PMID 39032681)
- Saccharin promotes the reaction [Letrozole affects ovulation cycle process], in Vagina (PMID 39032681)
- Letrozole results in increased positive regulation of cholesterol biosynthetic process, in Blood, Plasma, Liver (PMID 37328115)
- Spironolactone inhibits the reaction [Letrozole results in increased positive regulation of cholesterol biosynthetic process], in Liver (PMID 37328115)
- Letrozole results in increased positive regulation of insulin secretion, in Plasma (PMID 31295448)
- Spironolactone inhibits the reaction [Letrozole results in increased positive regulation of insulin secretion], in Plasma (PMID 31295448)
- Letrozole results in increased positive regulation of lipid catabolic process, in Blood, Plasma, Liver (PMID 37328115)
- Spironolactone inhibits the reaction [Letrozole results in increased positive regulation of lipid catabolic process], in Blood, Plasma, Liver (PMID 37328115)
- Letrozole results in increased positive regulation of multicellular organism growth, in Body Regions (PMID 32298659)
- Letrozole results in increased positive regulation of NLRP3 inflammasome complex assembly, in Liver (PMID 37328115)
- Spironolactone inhibits the reaction [Letrozole results in increased positive regulation of NLRP3 inflammasome complex assembly], in Liver (PMID 37328115)
- Letrozole results in increased positive regulation of organ growth, in Ovary (PMID 32298659)
- Letrozole results in increased positive regulation of testosterone secretion, in Plasma (PMID 31295448)
- Letrozole results in increased positive regulation of testosterone secretion, in Serum (PMID 32298659)
- Letrozole results in increased positive regulation of testosterone secretion, in Blood, Plasma (PMID 37328115)
- Metformin inhibits the reaction [Letrozole results in increased positive regulation of testosterone secretion], in Serum (PMID 32298659)
- N(1)-methylnicotinamide inhibits the reaction [Letrozole results in increased positive regulation of testosterone secretion], in Serum (PMID 32298659)
- Niacinamide inhibits the reaction [Letrozole results in increased positive regulation of testosterone secretion], in Serum (PMID 32298659)
- Spironolactone inhibits the reaction [Letrozole results in increased positive regulation of testosterone secretion], in Plasma (PMID 31295448)
- Spironolactone inhibits the reaction [Letrozole results in increased positive regulation of testosterone secretion], in Blood, Plasma (PMID 37328115)
- indole-3-carbinol inhibits the reaction [Letrozole results in increased progesterone biosynthetic process], in Plasma (PMID 28619389)
- indole-3-carbinol promotes the reaction [Linagliptin inhibits the reaction [Letrozole results in increased progesterone biosynthetic process]], in Plasma (PMID 28619389)
- Letrozole results in increased progesterone biosynthetic process, in Plasma (PMID 28619389)
- Linagliptin inhibits the reaction [Letrozole results in increased progesterone biosynthetic process], in Plasma (PMID 28619389)
- Linagliptin promotes the reaction [indole-3-carbinol inhibits the reaction [Letrozole results in increased progesterone biosynthetic process]], in Plasma (PMID 28619389)
- ADM protein inhibits the reaction [[Letrozole affects progesterone metabolic process] which results in decreased abundance of Progesterone], in Serum (PMID 33491863)
- Letrozole affects progesterone metabolic process, in Serum (PMID 33491863, 39032681)
- [Letrozole affects progesterone metabolic process] which results in decreased abundance of Progesterone, in Serum (PMID 33491863)
- [Letrozole affects progesterone metabolic process] which results in increased abundance of Progesterone, in Serum (PMID 39032681)
- Saccharin promotes the reaction [[Letrozole affects progesterone metabolic process] which results in increased abundance of Progesterone], in Serum (PMID 39032681)
- Letrozole results in decreased response to insulin, in Plasma (PMID 31295448)
- Spironolactone inhibits the reaction [Letrozole results in decreased response to insulin], in Plasma (PMID 31295448)
- Letrozole inhibits the reaction [Testosterone inhibits the reaction [Streptozocin results in decreased short-term memory]], in Brain (PMID 24902786)
- ADM protein inhibits the reaction [[Letrozole affects testosterone biosynthetic process] which results in increased abundance of Testosterone], in Serum (PMID 33491863)
- indole-3-carbinol inhibits the reaction [Letrozole results in increased testosterone biosynthetic process], in Plasma (PMID 28619389)
- indole-3-carbinol promotes the reaction [Linagliptin inhibits the reaction [Letrozole results in increased testosterone biosynthetic process]], in Plasma (PMID 28619389)
- Letrozole affects testosterone biosynthetic process, in Plasma (PMID 33359182)
- Letrozole affects testosterone biosynthetic process, in Serum (PMID 33491863, 39032681)
- [Letrozole affects testosterone biosynthetic process] which results in increased abundance of Testosterone, in Plasma (PMID 33359182)
- [Letrozole affects testosterone biosynthetic process] which results in increased abundance of Testosterone, in Serum (PMID 33491863, 39032681)
- Letrozole results in increased testosterone biosynthetic process, in Plasma (PMID 28619389)
- Linagliptin inhibits the reaction [Letrozole results in increased testosterone biosynthetic process], in Plasma (PMID 28619389)
- Linagliptin promotes the reaction [indole-3-carbinol inhibits the reaction [Letrozole results in increased testosterone biosynthetic process]], in Plasma (PMID 28619389)
- Saccharin promotes the reaction [[Letrozole affects testosterone biosynthetic process] which results in increased abundance of Testosterone], in Serum (PMID 39032681)
- Spironolactone inhibits the reaction [[Letrozole affects testosterone biosynthetic process] which results in increased abundance of Testosterone], in Plasma (PMID 33359182)
- indole-3-carbinol inhibits the reaction [Letrozole results in increased triglyceride biosynthetic process], in Serum (PMID 28619389)
- indole-3-carbinol promotes the reaction [Linagliptin inhibits the reaction [Letrozole results in increased triglyceride biosynthetic process]], in Serum (PMID 28619389)
- Letrozole results in increased triglyceride biosynthetic process, in Serum (PMID 28619389)
- Linagliptin inhibits the reaction [Letrozole results in increased triglyceride biosynthetic process], in Serum (PMID 28619389)
- Linagliptin promotes the reaction [indole-3-carbinol inhibits the reaction [Letrozole results in increased triglyceride biosynthetic process]], in Serum (PMID 28619389)
- Letrozole results in decreased triglyceride homeostasis, in Plasma (PMID 31295448)
- [Letrozole results in decreased triglyceride homeostasis] which results in increased abundance of Triglycerides, in Plasma (PMID 31295448)
- Spironolactone inhibits the reaction [Letrozole results in decreased triglyceride homeostasis], in Plasma (PMID 31295448)
- Spironolactone inhibits the reaction [[Letrozole results in decreased triglyceride homeostasis] which results in increased abundance of Triglycerides], in Plasma (PMID 31295448)
- ADM protein inhibits the reaction [[Letrozole affects triglyceride metabolic process] which results in increased abundance of Triglycerides], in Serum (PMID 33491863)
- Letrozole affects triglyceride metabolic process, in Plasma (PMID 33359182)
- Letrozole affects triglyceride metabolic process, in Serum (PMID 33491863)
- [Letrozole affects triglyceride metabolic process] which results in increased abundance of Triglycerides, in Plasma (PMID 33359182)
- [Letrozole affects triglyceride metabolic process] which results in increased abundance of Triglycerides, in Serum (PMID 33491863)
- Spironolactone inhibits the reaction [[Letrozole affects triglyceride metabolic process] which results in increased abundance of Triglycerides], in Plasma (PMID 33359182)
